Sod1 mouse PMID:30952836
Organism: Mus musculus
Type: Gene Ontology causal activity model

Activities:
1. activity of Sod1 [PMID 30952836]
   occurs in: pyramidal neuron [PMID 30952836]
   is causally upstream of or within neuronal action potential [PMID 30952836]
2. activity of Sod1 [PMID 30952836]
   occurs in: motor neuron [PMID 30952836]
   is causally upstream of or within action potential initiation [PMID 30952836]
3. activity of Sod1 [PMID 30952836]
   is causally upstream of or within gene expression [PMID 30952836]

Gene products: Sod1